Organism: Brucella abortus (strain 2308)

Sub-pathway: (S)-tetrahydrodipicolinate from L-aspartate
Step 4 of 4: 4-hydroxy-tetrahydrodipicolinate reductase, gene dapB (BAB2_1012), UniProt Q2YJN7, EC 1.17.1.8
  (S)-2,3,4,5-tetrahydrodipicolinate + NAD(+) + H2O = (2S,4S)-4-hydroxy-2,3,4,5-tetrahydrodipicolinate + NADH + H(+) [RHEA:35323]
  (S)-2,3,4,5-tetrahydrodipicolinate + NADP(+) + H2O = (2S,4S)-4-hydroxy-2,3,4,5-tetrahydrodipicolinate + NADPH + H(+) [RHEA:35331]
  Location: Cytoplasm
  Evidence for the pathway: by sequence model

Sub-pathway: LL-2,6-diaminopimelate from (S)-tetrahydrodipicolinate (succinylase route)
Step 1 of 3: 2,3,4,5-tetrahydropyridine-2,6-dicarboxylate N-succinyltransferase, gene dapD (BAB2_0991), UniProt Q2YJQ7, EC 2.3.1.117
  (S)-2,3,4,5-tetrahydrodipicolinate + succinyl-CoA + H2O = (S)-2-succinylamino-6-oxoheptanedioate + CoA [RHEA:17325]
  Location: Cytoplasm
  Evidence for the pathway: by sequence model
Step 3 of 3: Succinyl-diaminopimelate desuccinylase, gene dapE (BAB2_0993), UniProt Q2YJQ6, EC 3.5.1.18
  N-succinyl-(2S,6S)-2,6-diaminopimelate + H2O = (2S,6S)-2,6-diaminopimelate + succinate [RHEA:22608]
  Cofactors: Zn(2+), Co(2+)
  Function: Catalyzes the hydrolysis of N-succinyl-L,L-diaminopimelic acid (SDAP), forming succinate and LL-2,6-diaminopimelate (DAP), an intermediate involved in the bacterial biosynthesis of lysine and meso-diaminopimelic acid, an essential component of bacterial cell walls.
  Evidence for the pathway: by sequence model

Sub-pathway: DL-2,6-diaminopimelate from LL-2,6-diaminopimelate
Step 1 of 1: Diaminopimelate epimerase, gene dapF (BAB1_1932), UniProt Q2YLR4, EC 5.1.1.7
  (2S,6S)-2,6-diaminopimelate = meso-2,6-diaminopimelate [RHEA:15393]
  Location: Cytoplasm
  Evidence for the pathway: by sequence model

Pathway: L-lysine biosynthesis via DAP pathway (amino-acid biosynthesis) in Brucella abortus (strain 2308).
